Automatic matches of the figure's words to Homo sapiens gene names (unchecked): MTOR, PDYN, ARC, BDNF

Caption: Schematic representation of D3R and D1R interaction through some abnormalities in DAergic signaling caused by sensitized D1R signaling in the context of LID: D3R overexpression in the D1-enriched direct GABA pathway may contribute to the sensitization of D1Rs and the development of LID []. The enhancement of BDNF release (1) by chronic treatment with l-DOPA elicits the activation of TrκB (2) receptors and induces the overexpression of D3Rs. The levels of membrane-bound D1Rs increase through direct interaction with D3Rs (3). Thus, exacerbated D1R sensitization has been associated with dyskinetic behavior. D1R-induced increased levels of adenylyl cyclase (mostly the AC5 isoform) (4) through the stimulatory heterotrimeric Golf α subunit results in the production of cAMP, leading to hyperactivation of PKA (5) and DARPP-32 (6). Either pharmacological inhibition of PKA or genetic inactivation of DARPP-32 appears to reduce LID. Thus, abnormalities in PKA/DARPP-32 signaling seem to increase the phosphorylation of the GluR1 subunit of the AMPA receptor (7). The subsequent increase in striatonigral MSN excitability through D1 receptors may be involved in the loss of the expression of corticostriatal long-term depression (LTD) and long-term potentiation (LTP) (8). The activation of ERK through sensitized D1R mediates transcriptional processes. The inhibition of ERK signaling was found to counterbalance the induction of LID. CREB phosphorylation, in response to PKA/DARPP-32 and ERK/MSK1 signaling, im-proves the expression of immediate early genes (ΔfosB) and prodynorphin (8). ERK activation may improve mTORC1 complex-dependent signaling, thereby initiating mRNA translation and protein synthesis (8). mTOR-mammalian target of rapamycin; DARRP-32-dopamine- and cAMP-regulated phosphoprotein of 32 kilodaltons; PERK-RNA-dependent protein kinase (PKR)-like ER kinase; BDNF-brain-derived neurotrophic factor; PKA-protein kinase A; cAMP-cyclic adenosine monophosphate; PDyn-prodynorphin; Zif268-zinc finger family 268.
Paper: Neurobiological and Pharmacological Perspectives of D3 Receptors in Parkinson’s Disease. Abdeslam Chagraoui, et al. Biomolecules. 2022 Feb;12(2):243. PMC8961531, F3
Pathway figure: Neurobiological and Pharmacological Perspectives of D3 Receptors in Parkinson’s Disease
